Organism: Homo sapiens
Source: HGNC, mainclass

Members (8):
- MYBPC1, MYBPC2, MYBPC3, MYBPH, MYBPHL, MYOM1, MYOM2, MYOM3

Category: Myosin binding proteins